OBSCN
Organism: Homo sapiens
Identifier: Q5VST9
Protein name: Obscurin

Regulation collected from pathway and interaction resources:
TTN (Titin) activates OBSCN [DIP, HINT, HPRD, IntAct, Lit-BM-17, PhosphoPoint, SIGNOR; PMID 20133654, 11448995, 11717165, 17716621, 20489725, 25490259, 23414517, 19840192]
MYOM1 (Myomesin-1) activates OBSCN [SIGNOR; PMID 19840192]
FOXP3 (Forkhead box protein P3) regulates transcription of OBSCN [HTRIdb; PMID 20554955]
TRIM28 (Transcription intermediary factor 1-beta) regulates transcription of OBSCN [PAZAR; PMID 17542650]

Intercellular roles and location: extracellular, intracellular, receptor